Bifunctional arginine demethylase and lysyl-hydroxylase JMJD6 (gene JMJD6, UniProt Q6NYC1, HMDBP02642, locus 17q25); also called Histone arginine demethylase JMJD6, JmjC domain-containing protein 6, Jumonji domain-containing protein 6, Lysyl-hydroxylase JMJD6, Peptide-lysine 5-dioxygenase JMJD6, Phosphatidylserine receptor, Protein PTDSR

Organism: Homo sapiens
EC: 1.14.11.-
Location: Nucleus
General function: Involved in histone demethylase activity (H3-R2 specific)
Specific function: Dioxygenase that can both act as a histone arginine demethylase and a lysyl-hydroxylase. Arginine demethylase which demethylates histone H3 at 'Arg-2' (H3R2me) and histone H4 at 'Arg-3' (H4R3me), thereby playing a central role in histone code. Also acts as a lysyl-hydroxylase that catalyzes 5-hydroxylation on specific lysine residues of target proteins such as U2AF2/U2AF65 and LUC7L2. Acts as a regulator of RNA splicing by mediating 5- hydroxylation of U2AF2/U2AF65, affecting the pre-mRNA splicing activity of U2AF2/U2AF65. Required for differentiation of multiple organs during embryogenesis. Probably acts as a key regulator of hematopoietic differentiation. Seems to be necessary for the regulation of macrophage cytokine responses
Domains: JmjC (PF02373)

Associated metabolites
PS(18:0/18:1(9Z)); PS(18:0/20:0); PS(18:0/20:4(8Z,11Z,14Z,17Z)); PS(18:0/22:5(7Z,10Z,13Z,16Z,19Z)); PS(18:0/22:6(4Z,7Z,10Z,13Z,16Z,19Z)); PS(16:0/16:0) (PMID 12486725); PS(14:0/14:0); PS(14:0/14:1(9Z)); PS(14:0/16:0); PS(14:0/16:1(9Z)); PS(14:0/18:0); PS(14:0/18:1(9Z)); PS(14:0/18:2(9Z,12Z)); PS(14:0/18:3(9Z,12Z,15Z)); PS(14:0/20:3(8Z,11Z,14Z)); PS(14:0/20:4(5Z,8Z,11Z,14Z)); PS(14:0/22:6(4Z,7Z,10Z,13Z,16Z,19Z)); PS(14:1(9Z)/14:0); PS(14:1(9Z)/14:1(9Z)); PS(14:1(9Z)/16:0); PS(14:1(9Z)/16:1(9Z)); PS(14:1(9Z)/18:0); PS(14:1(9Z)/18:1(9Z)); PS(14:1(9Z)/18:2(9Z,12Z)); PS(14:1(9Z)/18:3(9Z,12Z,15Z)); PS(14:1(9Z)/20:3(8Z,11Z,14Z)); PS(14:1(9Z)/20:4(5Z,8Z,11Z,14Z)); PS(14:1(9Z)/22:6(4Z,7Z,10Z,13Z,16Z,19Z)); PS(16:0/14:0); PS(16:0/14:1(9Z)); PS(16:0/16:1(9Z)); PS(16:0/18:0); PS(16:0/18:1(9Z)); PS(16:0/18:2(9Z,12Z)); PS(16:0/18:3(9Z,12Z,15Z)); PS(16:0/20:3(8Z,11Z,14Z)); PS(16:0/20:4(5Z,8Z,11Z,14Z)); PS(16:0/22:6(4Z,7Z,10Z,13Z,16Z,19Z)); PS(16:1(9Z)/14:0); PS(16:1(9Z)/14:1(9Z)); PS(16:1(9Z)/16:0); PS(16:1(9Z)/16:1(9Z)); PS(16:1(9Z)/18:0); PS(16:1(9Z)/18:1(9Z)); PS(16:1(9Z)/18:2(9Z,12Z)); PS(16:1(9Z)/18:3(9Z,12Z,15Z)); PS(16:1(9Z)/20:3(8Z,11Z,14Z)); PS(16:1(9Z)/20:4(5Z,8Z,11Z,14Z)); PS(16:1(9Z)/22:6(4Z,7Z,10Z,13Z,16Z,19Z)); PS(18:0/14:0); PS(18:0/14:1(9Z)); PS(18:0/16:0); PS(18:0/16:1(9Z)); PS(18:0/18:0); PS(18:0/18:2(9Z,12Z)); PS(18:0/18:3(9Z,12Z,15Z)); PS(18:0/20:3(8Z,11Z,14Z)); PS(18:0/20:4(5Z,8Z,11Z,14Z)); PS(18:1(9Z)/14:0); PS(18:1(9Z)/14:1(9Z)); PS(18:1(9Z)/16:0); PS(18:1(9Z)/16:1(9Z)); PS(18:1(9Z)/18:0); PS(18:1(9Z)/18:1(9Z)); PS(18:1(9Z)/18:2(9Z,12Z)); PS(18:1(9Z)/18:3(9Z,12Z,15Z)); PS(18:1(9Z)/20:3(8Z,11Z,14Z)); PS(18:1(9Z)/20:4(5Z,8Z,11Z,14Z)); PS(18:1(9Z)/22:6(4Z,7Z,10Z,13Z,16Z,19Z)); PS(18:2(9Z,12Z)/14:0); PS(18:2(9Z,12Z)/14:1(9Z)); PS(18:2(9Z,12Z)/16:0); PS(18:2(9Z,12Z)/16:1(9Z)); PS(18:2(9Z,12Z)/18:0); PS(18:2(9Z,12Z)/18:1(9Z)); PS(18:2(9Z,12Z)/18:2(9Z,12Z)); PS(18:2(9Z,12Z)/18:3(9Z,12Z,15Z)); PS(18:2(9Z,12Z)/20:3(8Z,11Z,14Z)); PS(18:2(9Z,12Z)/20:4(5Z,8Z,11Z,14Z)); PS(18:2(9Z,12Z)/22:6(4Z,7Z,10Z,13Z,16Z,19Z)); PS(18:3(9Z,12Z,15Z)/14:0); PS(18:3(9Z,12Z,15Z)/14:1(9Z)); PS(18:3(9Z,12Z,15Z)/16:0); PS(18:3(9Z,12Z,15Z)/16:1(9Z)); PS(18:3(9Z,12Z,15Z)/18:0); PS(18:3(9Z,12Z,15Z)/18:1(9Z)); PS(18:3(9Z,12Z,15Z)/18:2(9Z,12Z)); PS(18:3(9Z,12Z,15Z)/18:3(9Z,12Z,15Z)); PS(18:3(9Z,12Z,15Z)/20:3(8Z,11Z,14Z)); PS(18:3(9Z,12Z,15Z)/20:4(5Z,8Z,11Z,14Z)); PS(18:3(9Z,12Z,15Z)/22:6(4Z,7Z,10Z,13Z,16Z,19Z)); PS(20:3(8Z,11Z,14Z)/14:0); PS(20:3(8Z,11Z,14Z)/14:1(9Z)); PS(20:3(8Z,11Z,14Z)/16:0); PS(20:3(8Z,11Z,14Z)/16:1(9Z)); PS(20:3(8Z,11Z,14Z)/18:0); PS(20:3(8Z,11Z,14Z)/18:1(9Z)); PS(20:3(8Z,11Z,14Z)/18:2(9Z,12Z)); PS(20:3(8Z,11Z,14Z)/18:3(9Z,12Z,15Z)); PS(20:3(8Z,11Z,14Z)/20:3(8Z,11Z,14Z)); PS(20:3(8Z,11Z,14Z)/20:4(5Z,8Z,11Z,14Z)); PS(20:3(8Z,11Z,14Z)/22:6(4Z,7Z,10Z,13Z,16Z,19Z)); PS(20:4(5Z,8Z,11Z,14Z)/14:0); PS(20:4(5Z,8Z,11Z,14Z)/14:1(9Z)); PS(20:4(5Z,8Z,11Z,14Z)/16:0); PS(20:4(5Z,8Z,11Z,14Z)/16:1(9Z)); PS(20:4(5Z,8Z,11Z,14Z)/18:0); PS(20:4(5Z,8Z,11Z,14Z)/18:1(9Z)); PS(20:4(5Z,8Z,11Z,14Z)/18:2(9Z,12Z)); PS(20:4(5Z,8Z,11Z,14Z)/18:3(9Z,12Z,15Z)); PS(20:4(5Z,8Z,11Z,14Z)/20:3(8Z,11Z,14Z)); PS(20:4(5Z,8Z,11Z,14Z)/20:4(5Z,8Z,11Z,14Z)); PS(20:4(5Z,8Z,11Z,14Z)/22:6(4Z,7Z,10Z,13Z,16Z,19Z)); PS(22:6(4Z,7Z,10Z,13Z,16Z,19Z)/14:0); PS(22:6(4Z,7Z,10Z,13Z,16Z,19Z)/14:1(9Z)); PS(22:6(4Z,7Z,10Z,13Z,16Z,19Z)/16:0); PS(22:6(4Z,7Z,10Z,13Z,16Z,19Z)/16:1(9Z)); PS(22:6(4Z,7Z,10Z,13Z,16Z,19Z)/18:0); PS(22:6(4Z,7Z,10Z,13Z,16Z,19Z)/18:1(9Z)); PS(22:6(4Z,7Z,10Z,13Z,16Z,19Z)/18:2(9Z,12Z)); PS(22:6(4Z,7Z,10Z,13Z,16Z,19Z)/18:3(9Z,12Z,15Z)); PS(22:6(4Z,7Z,10Z,13Z,16Z,19Z)/20:3(8Z,11Z,14Z)); PS(22:6(4Z,7Z,10Z,13Z,16Z,19Z)/20:4(5Z,8Z,11Z,14Z)); PS(22:6(4Z,7Z,10Z,13Z,16Z,19Z)/22:6(4Z,7Z,10Z,13Z,16Z,19Z))

References
PMID 14702039, PMID 15489334, PMID 16625196, PMID 9628581, PMID 14729065, PMID 15072554, PMID 15622002, PMID 17947579, PMID 19574390